Metabolic reprogramming of myeloid cells by SLC transporters
Solute Carrier transporters in tumor metabolism and immune modulation: implications for therapy. Jialin Zhou, et al. J Transl Med. 2026;24(NA). PMC13101115, F2

Metabolic reprogramming of myeloid cells by SLC transporters. (A) Macrophage polarization. GLUT1 expression is induced under stress (e.g., via ATF4). GLUT3 promotes M2 polarization through a RAS-dependent pathway. (B) Neutrophil immunosuppression. Lactate uptake via MCT1 and CD16 signaling converge on NF-κB and STAT1 activation to drive PD-L1 expression. CD16 signaling also upregulates CD36. (C) Stress responses and cell death. SLC1A5-mediated glutamine uptake influences ER stress responses (IRE1α/XBP1). The xCT system maintains redox homeostasis, affecting ferroptosis. CD36-mediated fatty acid uptake promotes both NET formation and ferroptosis

Text mining of the figure suggests these Homo sapiens genes: ATF4, STAT1, CD36, SLC1A5, XBP1, SLC7A11
